MK-886
Rattus norvegicus, Comparative Toxicogenomics Database, MeSH C060893

MK-886 results in decreased activity of protein:
- Alox5 (PMID 14726295)
- Alox5ap (PMID 8058773)

Interactions in context:
- MK-886 inhibits the reaction [pirinixic acid results in decreased expression of ACMSD mRNA] (PMID 18320257)
- MK-886 inhibits the reaction [pirinixic acid results in increased expression of ACOX1 mRNA] (PMID 18320257)
- [13-hydroperoxy-9,11-octadecadienoic acid co-treated with MK-886] results in increased expression of CCL2 mRNA (PMID 22135674)
- [13-hydroperoxy-9,11-octadecadienoic acid co-treated with MK-886] results in increased expression of CCL2 protein (PMID 22135674)
- MK-886 inhibits the reaction [CXCL8 protein results in increased abundance of Leukotriene B4] (PMID 8058773)
- [13-hydroperoxy-9,11-octadecadienoic acid co-treated with MK-886] results in increased expression of EGR1 mRNA (PMID 22135674)
- [13-hydroperoxy-9,11-octadecadienoic acid co-treated with MK-886] results in increased expression of EGR1 protein (PMID 22135674)
- MK-886 binds to and results in decreased activity of LTB4R protein (PMID 19835937)
- MK-886 inhibits the reaction [LTB4R protein results in increased susceptibility to Formaldehyde] (PMID 19835937)
- MK-886 binds to and results in decreased activity of PPARA protein (PMID 18320257, 19403796)
- [MK-886 binds to and results in decreased activity of PPARA protein] which results in decreased susceptibility to palmidrol analog (PMID 17558434)
- MK-886 inhibits the reaction [pirinixic acid affects the expression of S100B protein] (PMID 16863991)
- MK-886 inhibits the reaction [pirinixic acid results in increased expression of UCP2 mRNA] (PMID 16782780)
- MK-886 inhibits the reaction [pirinixic acid results in increased expression of UCP2 protein] (PMID 16782780)
